RASSF4
Organism: Homo sapiens
Identifier: Q9H2L5
Protein name: Ras association domain-containing protein 4

Regulation collected from pathway and interaction resources:
1. AR (Androgen receptor) regulates transcription of RASSF4 [HTRIdb; PMID 20610535]
2. HIF1A (Hypoxia-inducible factor 1-alpha) regulates transcription of RASSF4 [HOCOMOCO, HTRIdb, PAZAR, DoRothEA confidence C; PMID 19828020]
3. hsa-miR-155-5p targets the mRNA of RASSF4 [miRTarBase; PMID 33889514]
4. hsa-miR-196a-5p targets the mRNA of RASSF4 [miRTarBase; PMID 33889514]
5. hsa-miR-99b-5p targets the mRNA of RASSF4 [miRTarBase; PMID 31588838]
6. Binding partners, no direction known: MAGEA6 [HuRI, IntAct; PMID 25416956, 32296183]; STK4 [HINT, IntAct; PMID 20562859, 20920251, 24366813, 35271311]

Intercellular roles and location: intracellular